EC 2.3.1.167: 10-deacetylbaccatin III 10-O-acetyltransferase (BRENDA)
Reaction: acetyl-CoA + 10-deacetylbaccatin III = CoA + baccatin III
Class: Transferases > Acyltransferases > Transferring groups other than aminoacyl groups
Synonyms: 10-DAB, 10-DABT, 10-DBAT, 10-deacetylbaccatin III 10-O-acetyltransferase, 10-deacetylbaccatin III 10beta-O-acetyltransferase, 10-deacetylbaccatin III-10-O-acetyl transferase, 10-deacetylbaccatin III-10-O-acetyltransferase, 10-deacetylbaccatin III-10beta-O-acetyltransferase, 10-deacetylbaccatin III:10beta-O-acetyltransferase, 10-deacetylbaccatin-III-10beta-O-acetyltransferase, 10-hydroxytaxane 10-O-acetyltransferase, 10-hydroxytaxane O-acetyltransferase, 10beta-O-acetyltransferase, acetyl CoA:10-deacetylbaccatin-III 10-O-acetyltransferase, acetyl coenzyme A:10-hydroxytaxane O-acetyltransferase, DBAT, TmDBAT
BRENDA pathways: taxol biosynthesis
KEGG pathways: Biosynthesis of secondary metabolites; Diterpenoid biosynthesis
MetaCyc pathways: taxol biosynthesis

Walker, K.; Croteau, R. Taxol biosynthetic genes (2001), Phytochemistry, 58, 1-7.
Organisms: Taxus cuspidata
Protein: DBAT (Q9M6E2)
Natural substrates and products: acetyl-CoA + 10-deacetylbaccatin III -> CoA + baccatin III
Source tissue: leaf
pH optimum: 7.4

Walker.K.; Croteau, R. Molecular cloning of a 10-deacetylbaccatin III-10-O-acetyl transferase cDNA from Taxus and functional expression in Escherichia coli (2000), Proc. Natl. Acad. Sci. USA, 97, 583-587.
Organisms: Taxus cuspidata
Protein: DBAT (Q9M6E2)
Natural substrates and products: acetyl-CoA + 10-deacetylbaccatin III -> CoA + baccatin III
KM: 0.008 mM for acetyl-CoA; 0.01 mM for 10-deacetylbaccatin III
Source tissue: leaf
Molecular weight: 49050 Da (calculation from nucleotide sequence); 50000 Da (gel filtration)
pH optimum: 7.4
pH range: 6.4-7.8
Cloning: expression in Escherichia coli
Application: pharmacology (use in synthesis of taxol for anticnacer treatment)

Pennington, J.J.; Fett-Neto, A.G.; Nicholson, S.A.; Kingston, D.G.I.; Dicosmo, F. Acetyl CoA: 10-deacetylbaccatin-III-10-O-acetyltransferase activity in leaves and cell suspension cultures of Taxus cuspidata (1998), Phytochemistry, 49, 2261-2266.
Organisms: Taxus cuspidata
Protein: DBAT (Q9M6E2)
Natural substrates and products: acetyl-CoA + 10-deacetylbaccatin III -> CoA + baccatin III
KM: 0.008 mM for acetyl-CoA; 0.01 mM for 10-deacetylbaccatin III
Source tissue: leaf

Fang, J.; Ewald, D. Expression cloned cDNA for 10-deacetylbaccatin III-10-O-acetyltransferase in Escherichia coli: a comparative study of three fusion systems (2004), Protein Expr. Purif., 35, 17-24.
Organisms: Taxus baccata
Substrates and products: acetyl-CoA + 10-deacetylbaccatin III -> CoA + baccatin III
KM: 0.0085 mM for acetyl-CoA (recombinant enzyme with a hexahistidine fusion tag); 0.011 mM for 10-deacetylbaccatin III (recombinant enzyme with a hexahistidine fusion tag)
Specific activity: 6.1 µmol/min/mg (recombinant enzyme with biotinylated peptide tag); 16.1 µmol/min/mg (recombinant glutathione S-transferase-fusion protein); 24.4 µmol/min/mg (recombinant enzyme with a hexahistidine fusion tag)
pH optimum: 7.4 (recombinant enzymes)
pH range: 6-8 (half-maximal aactivity of recombinant enzyme at pH 6.0 and 8.0)
Temperature optimum: 30 °C
Cloning: overexpression in Escherichia coli. Three kinds of fusion systems with isopropyl-beta-D-1-thiogalactopyranoside inducible promoters are used. The fusion partners are glutathione S-transferase tag, hexahistidine fusion tag, and a biotinylated peptide tag
Names used: 10-DABT; 10-deacetylbaccatin III-10-O-acetyltransferase

DeJong, J.H.; Liu, Y.; Bollon, A.P.; Long, R.M.; Jennewein, S.; Williams, D.; Croteau, R.B. Genetic engineering of taxol biosynthetic genes in Saccharomyces cerevisiae (2006), Biotechnol. Bioeng., 93, 212-224.
Organisms: Taxus brevifolia
Variants: functional expression in Saccharomyces cerevisiae for reconstruction of taxoid biosynthesis
Subunits: x * 50000, SDS-PAGE
Molecular weight: 50000 Da (x * 50000, SDS-PAGE)

Loncaric, C.; Ward, A.F.; Walker, K.D. Expression of an acetyl-CoA synthase and a CoA-transferase in Escherichia coli to produce modified taxanes in vivo (2007), Biotechnol. J., 2, 266-274.
Organisms: Taxus sp.
Protein: Taxus
Natural substrates and products: acetyl-CoA + 10-deacetylbaccatin III -> CoA + baccatin III; butyryl-CoA + 10-deacetylbaccatin III -> CoA + 10-deacetyl-10-butyrylbaccatin III; propionyl-CoA + 10-deacetylbaccatin III -> CoA + 10-deacetyl-10-propionylbaccatin III
Substrates and products: DBAT catalyzes the transfer of acetyl, propionyl or n-butyryl from CoA to the C10-hydroxyl of 10-deacetylbaccatin III; n-butyryl-CoA + 10-deacetylbaccatin III -> CoA + 10-deacetyl-10-butyrylbaccatin III
Cofactors: acetyl-CoA
Cloning: gene dbat, functional expression in Escherichia coli strain JM109, co-expression with acetyl-CoA synthase, gene acs, EC 6.2.1.1, or with acetoacetate:acetyl-CoA CoA-transferase, genes atoAD of the ato operon, EC 2.8.3.8, expressed from and regulated by genes encoded on the bacterial chromosome, overview; into the vector pCWori+ for expression in Escherichia coli JM109 and BL21DE3 cells
Application: biotechnology (optimizing the semi-biosynthetic method in bacteria potentially provides a practical means of developing commercial-scale production of baccatin III analogs, which serve as key intermediates in the semi-synthesis of second-generation taxols); synthesis (bioengineered Escherichia coli cells synthesize nonnatural 10-deacetyl-10-acylbaccatin III derivatives as potential precursors of second-generation Taxol derivatives using the enzyme in concert with acyl-CoA transferases, determination of optimal alkanoic acid concentration for in vivo production of baccatin III analogues, overview)
Names used: 10-deacetylbaccatin III 10-O-acetyltransferase; 10-deacetylbaccatin III 10beta-O-acetyltransferase; DBAT

Loncaric, C.; Merriweather, E.; Walker, K.D. Profiling a taxol pathway 10beta-acetyltransferase: Assessment of the specificity and the production of baccatin III by in vivo acetylation in E. coli (2006), Chem. Biol., 13, 309-317.
Organisms: Taxus sp.
Substrates and products: acetyl-CoA + 10-deacetylbaccatin III -> CoA + baccatin III; n-butyryl-CoA + 10-deacetylbaccatin III -> CoA + 10-n-butyryl-10-deacetylbaccatin III; propionyl-CoA + 10-deacetylbaccatin III -> CoA + 10-propionyl-10-deacetylbaccatin III
Application: synthesis (synthesis of baccatin III in Escherichia coli producing endogenous acetyl-CoA and overexpressing recombinant 10-deacetylbaccatin III 10-O-acetyltransferase. Use of enzyme to couple unnatural acyl-CoA analogues various amino and/or hydroxyl acceptors)

Hao, d.a..C.; Huang, B.; Yang, L. Phylogenetic relationships of the genus Taxus inferred from chloroplast intergenic spacer and nuclear coding DNA (2008), Biol. Pharm. Bull., 31, 260-265.
Organisms: Taxus baccata, Taxus brevifolia, Taxus canadensis, Taxus chinensis, Taxus floridana, Taxus fuana, Taxus globosa, Taxus mairei, Taxus sumatrana, Taxus wallichiana, Taxus wallichiana var. wallichiana
Natural substrates and products: acetyl-CoA + 10-deacetylbaccatin III -> CoA + baccatin III [Taxus baccata, Taxus brevifolia, Taxus canadensis, Taxus fuana, Taxus wallichiana, Taxus sumatrana, Taxus mairei, Taxus chinensis, Taxus globosa, Taxus floridana, Taxus wallichiana var. wallichiana]
Localisation: chloroplast [Taxus baccata, Taxus brevifolia, Taxus canadensis, Taxus fuana, Taxus wallichiana, Taxus sumatrana, Taxus mairei, Taxus chinensis, Taxus globosa, Taxus floridana, Taxus wallichiana var. wallichiana]
Source tissue: leaf [Taxus baccata, Taxus brevifolia, Taxus canadensis, Taxus fuana, Taxus wallichiana, Taxus sumatrana, Taxus mairei, Taxus chinensis, Taxus globosa, Taxus floridana, Taxus wallichiana var. wallichiana]
Cloning: into the TA cloning vector pMD19-T for sequencing [Taxus baccata, Taxus brevifolia, Taxus canadensis, Taxus fuana, Taxus wallichiana, Taxus sumatrana, Taxus mairei, Taxus chinensis, Taxus globosa, Taxus floridana, Taxus wallichiana var. wallichiana]
Names used: 10-deacetylbaccatin III 10-O-acetyltransferase [Taxus baccata, Taxus brevifolia, Taxus canadensis, Taxus fuana, Taxus wallichiana, Taxus sumatrana, Taxus mairei, Taxus chinensis, Taxus globosa, Taxus floridana, Taxus wallichiana var. wallichiana]; 10-deacetylbaccatin III 10beta-O-acetyltransferase [Taxus baccata, Taxus brevifolia, Taxus canadensis, Taxus fuana, Taxus wallichiana, Taxus sumatrana, Taxus mairei, Taxus chinensis, Taxus globosa, Taxus floridana, Taxus wallichiana var. wallichiana]; DBAT [Taxus baccata, Taxus brevifolia, Taxus canadensis, Taxus fuana, Taxus wallichiana, Taxus sumatrana, Taxus mairei, Taxus chinensis, Taxus globosa, Taxus floridana, Taxus wallichiana var. wallichiana]

Hao, D.C.; Huang, B.; Yang, L. Molecular evolution of paclitaxel biosynthetic genes TS and DBAT of Taxus species (2008), Genetica, 135, 123-135.
Organisms: Taxus baccata, Taxus brevifolia, Taxus canadensis, Taxus chinensis, Taxus cuspidata, Taxus fuana, Taxus globosa, Taxus mairei, Taxus sumatrana, Taxus wallichiana var. wallichiana, Taxus x hunnewelliana, Taxus x media
Protein: B5KRG2, DBAT (Q8W169) (DBAT (Q8W169): UniProt taxonomy T. baccata) [Taxus baccata]; B5KRG4 [Taxus brevifolia]; B5KRF5 [Taxus canadensis]; DBAT (B5KRF6), B5KRG3 (DBAT (B5KRF6): UniProt taxonomy T. wallichiana var. mairei) [Taxus chinensis]; DBAT (Q9M6E2) [Taxus cuspidata]; B5KRF8 (UniProt taxonomy Taxus fuana) [Taxus fuana]; B5KRG6 [Taxus globosa]; B5KRG1, Q67DV6 (B5KRG1: UniProt taxonomy T. wallichiana var. mairei; Q67DV6: UniProt taxonomy T. wallichiana var. mairei) [Taxus mairei]; B5KRG5 [Taxus sumatrana]; B5KRF7 [Taxus wallichiana var. wallichiana]; B5KRF3 [Taxus x hunnewelliana]; dbat (A0MPB1) [Taxus x media]
Natural substrates and products: acetyl-CoA + 10-deacetylbaccatin III -> CoA + baccatin III [Taxus cuspidata, Taxus x media, Taxus chinensis, Taxus x hunnewelliana, Taxus mairei, Taxus fuana, Taxus sumatrana, Taxus globosa, Taxus canadensis, Taxus baccata, Taxus wallichiana var. wallichiana, Taxus brevifolia]
Cloning: into the TA cloning vector pMD19-T for sequencing [Taxus cuspidata, Taxus x media, Taxus chinensis, Taxus x hunnewelliana, Taxus mairei, Taxus fuana, Taxus sumatrana, Taxus globosa, Taxus canadensis, Taxus baccata, Taxus wallichiana var. wallichiana, Taxus brevifolia]
Names used: 10-deacetylbaccatin III 10-O-acetyltransferase [Taxus cuspidata, Taxus x media, Taxus chinensis, Taxus x hunnewelliana, Taxus mairei, Taxus fuana, Taxus sumatrana, Taxus globosa, Taxus canadensis, Taxus baccata, Taxus wallichiana var. wallichiana, Taxus brevifolia]; 10-deacetylbaccatin III 10beta-O-acetyltransferase [Taxus cuspidata, Taxus x media, Taxus chinensis, Taxus x hunnewelliana, Taxus mairei, Taxus fuana, Taxus sumatrana, Taxus globosa, Taxus canadensis, Taxus baccata, Taxus wallichiana var. wallichiana, Taxus brevifolia]; DBAT [Taxus cuspidata, Taxus x media, Taxus chinensis, Taxus x hunnewelliana, Taxus mairei, Taxus fuana, Taxus sumatrana, Taxus globosa, Taxus canadensis, Taxus baccata, Taxus wallichiana var. wallichiana, Taxus brevifolia]

Guo, B.; Kai, G.; Gong, Y.; Jin, H.; Wang, Y.; Miao, Z.; Sun, X.; Tang, K. Molecular cloning and heterologous expression of a 10-deacetylbaccatin III-10-O-acetyl transferase cDNA from Taxus x media (2007), Mol. Biol. Rep., 34, 89-95.
Organisms: Taxus x media
Protein: Q6SQJ5
Natural substrates and products: acetyl-CoA + 10-deacetylbaccatin III -> CoA + baccatin III
Activators (+): ammonium ceric(IV) sulfate; methyl jasmonate; Silver nitrate
Source tissue: leaf; stem
Molecular weight: 16000 Da (tag-protein); 48980 Da (predicted molecular mass); 65000 Da (determined by SDS-PAGE, TmDBAT plus fused tag)
pI: 6.05 (predicted pI-value)
Cloning: the amplified PCR fragment is subcloned into the pGEM-T Easy vector and subsequently into the pET32a+ vector for expression in Escherichia coli BL21DE3 cells
Purification: by affinity chromatography in Ni-nitrilotriacetic acid columns, the tag is removed by digestion with enterokinase
Names used: 10-deacetylbaccatin III-10-O-acetyl transferase; TmDBAT

Zhang, P.; Zhou, P.P.; Yu, L.J. An endophytic taxol-producing fungus from Taxus media, Cladosporium cladosporioides MD2 (2009), Curr. Microbiol., 59, 227-232.
Organisms: Cladosporium cladosporioides
Protein: dbat (B1PBV3) (endophytic taxol-producing fungus strain MD2 isolated from the inner bark of Taxus media)
Names used: 10-deacetylbaccatin III-10-O-acetyltransferase

Zhang, P.; Zhou, P.P.; Yu, L.J. An endophytic taxol-producing fungus from Taxus x media, Aspergillus candidus MD3 (2009), FEMS Microbiol. Lett., 293, 155-159.
Organisms: Aspergillus candidus
Protein: B6D960 (endophytic taxol-producing fungus strain MD3 isolated from the inner bark of Taxus x media)
Names used: 10-deacetylbaccatin III-10-O-acetyltransferase

Ondari, M.E.; Walker, K.D. The taxol pathway 10-O-acetyltransferase shows regioselective promiscuity with the oxetane hydroxyl of 4-deacetyltaxanes (2008), J. Am. Chem. Soc., 130, 17187-17194.
Organisms: Taxus cuspidata
Substrates and products: acetyl-CoA + 10-deacetylbaccatin III -> CoA + baccatin III; acetyl-CoA + 4-deacetylbaccatin III -> CoA + baccatin III; acetyl-CoA + 7,13-diacetyl-4-deacetylbaccatin III -> CoA + 13-acetylbaccatin III
Cofactors: acetyl-CoA
KM: 0.0576 mM for 10-deacetylbaccatin III
kcat: 0.58 s-1 for 10-deacetylbaccatin III
kcat/KM: 0.015 mM-1 s-1 for 7,13-diacetyl-4-deacetylbaccatin III; 0.19 mM-1 s-1 for 4-deacetylbaccatin III; 10.07 mM-1 s-1 for 10-deacetylbaccatin III
Molecular weight: 50000 Da (SDS-PAGE)
Names used: 10-deacetylbaccatin III:10beta-O-acetyltransferase; 10beta-O-acetyltransferase; DBAT

Katkovcinova, Z.; Lazarova, M.; Brunakova, K.; Kosuth, J.; Cellarova, E. Expression of dbat and dbtnbt genes involved in paclitaxel biosynthesis during the growth cycle of Taxus baccata L. callus cultures (2008), Z. Naturforsch. C, 63, 721-730.
Organisms: Taxus baccata
Protein: DBAT (Q8W169) (callus cultures VI/M1 and VI/M2)
Expression: highest level of dbat expression was detected 24 h after inoculation followed by a decrease
Source tissue: seed
Names used: 10-deacetylbaccatin-III-10beta-O-acetyltransferase; DBAT; DBAT (gene encoding for 10-deacetylbaccatin-III-10beta-O-acetyltransferase)

Zhang, J.; Gong, S.; Guo, Z. Effects of different elicitors on 10-deacetylbaccatin III-10-O-acetyl transferase activity and cytochrome P450 monooxygenase content in suspension cultures of Taxus cuspidata cells (2010), Cell Biol. Int., 18, e00009.
Organisms: Taxus cuspidata, Taxus cuspidata T5
Metals and ions: Mg2+ (required) [Taxus cuspidata]
Function: metabolism (10-deacetylbaccatin III-10-O-acetyl transferase functions in the last step of Taxol core synthesis is the most important enzyme of the pathway) [Taxus cuspidata]
Expression: up-regulated (10-DBAT is induced by F3, and elicitor isolated from the inner bark of Taxus cuspidata, it is also induced by methyljasmonate, salicylate, and hydrogen peroxide to maximal activities of 6.82, 5.47, 0.97, and 3.30 U, respectively. The metabolite pattern in the suspension cell culture changed due to elicitation, accumulation of baccatin III and 10-DAB III increases slowly, taxol accumulated rapidly, time course of enzyme activity of 10-DBAT, verview) [Taxus cuspidata]
Source tissue: cell suspension culture [Taxus cuspidata]
pH optimum: 7.4 (assay at) [Taxus cuspidata]
Temperature optimum: 25 °C (assay at) [Taxus cuspidata]
Names used: 10-DBAT [Taxus cuspidata]; 10-deacetylbaccatin III-10-O-acetyl transferase [Taxus cuspidata]

Onrubia, M.; Moyano, E.; Bonfill, M.; Palazon, J.; Goossens, A.; Cusido, R.M. The relationship between TXS, DBAT, BAPT and DBTNBT gene expression and taxane production during the development of Taxus baccata plantlets (2011), Plant Sci., 181, 282-287.
Organisms: Taxus baccata
Natural substrates and products: acetyl-CoA + 10-deacetylbaccatin III -> CoA + baccatin III
Function: metabolism (the relationship between taxane patterns and the expression of genes encoding the enzymes taxadiene synthase, 10-deacetylbaccatin III-10beta-O-acetyltransferase, baccatin III 13-O-(3-amino-3-phenylpropanoyl) transferase and 3'-N-debenzoyl-2'-deoxytaxol-N-benzoyltransferase, involved in early and late steps of the taxane pathway, overview. The most abundant taxane in the aerial parts is 10-deacetylbaccatin III, which increases as the plantlets grow, indicating a low conversion to baccatin III and taxol. In contrast, the levels of 10-deacetylbaccatin III in the roots remain lower than those of taxol. But in the aerial parts the expression of DBAT, which codes for the enzyme that converts 10-deacetylbaccatin III into baccatin III, does not increase with the age of plantlets, unlike that of the other three enzymes, suggesting that this gene controls a rate-limiting step in the taxane biosynthetic pathway)
Source tissue: aerial part; higher content of 10-deacetylbaccatin III in the aerial part of the plantlets than in the roots; root
Names used: 10-deacetylbaccatin III-10beta-O-acetyltransferase; DBAT

Han, F.; Kang, L.Z.; Zeng, X.L.; Ye, Z.W.; Guo, L.Q.; Lin, J.F. Bioproduction of baccatin III, an advanced precursor of paclitaxol, with transgenic Flammulina velutipes expressing the 10-deacetylbaccatin III-10-O-acetyl transferase gene (2014), J. Sci. Food Agric., 94, 2376-2383.
Organisms: Taxus chinensis, Taxus chinensis var. mairei
Substrates and products: acetyl-CoA + 10-deacetylbaccatin III -> CoA + baccatin III (product: catalyzes the acetylation of the C10 hydroxyl group of the advanced metabolite 10-deacetylbaccatin III to yield baccatin III, which is the immediate diterpenoid precursor of taxol) [Taxus chinensis, Taxus chinensis var. mairei]
Application: synthesis (transgenic Flammulina velutipes expressing the DBAT gene is able to produce baccatin III, an advanced precursor of paclitaxel) [Taxus chinensis]
Names used: 10-DAB [Taxus chinensis]; DBAT [Taxus chinensis]

You, L.; Wei, T.; Zheng, Q.; Lin, J.; Guo, L.; Jiang, B.; Huang, J. Activity essential residue analysis of taxoid 10beta-O-acetyl transferase for enzymatic synthesis of baccatin (2018), Appl. Biochem. Biotechnol., 186, 949-959 .
Organisms: Taxus mairei
Protein: H9BIH8
Natural substrates and products: acetyl-CoA + 10-deacetylbaccatin III -> CoA + baccatin III
Substrates and products: N-acetyl-D-glucosamine + 10-deacetylbaccatin III -> D-glucosamine + baccatin III (the yield when using N-acetyl-D-glucosamine as acetyl donor in open-whole-cell catalytic system is 2.13fold of that when using acetyl-CoA. In the in vivo system, the yield increased 24.17%, which may indicate its cooperation with acetyl-CoA); vinyl acetate + 10-deacetylbaccatin III -> vinyl alcohol + baccatin III (42% of the activity as compared to N-acetyl-D-glucosamine)
KM: 0.049 mM for 10-deacetylbaccatin III (mutant enzyme, 30°C, pH not specified in the publication); 0.073 mM for acetyl-CoA (wild-type enzyme, 30°C, pH not specified in the publication); 0.075 mM for 10-deacetylbaccatin III (wild-type enzyme, 30°C, pH not specified in the publication); 0.134 mM for 10-deacetylbaccatin III (mutant enzyme, 30°C, pH not specified in the publication); 0.148 mM for acetyl-CoA (mutant enzyme, 30°C, pH not specified in the publication); 0.231 mM for 10-deacetylbaccatin III (mutant enzyme, 30°C, pH not specified in the publication); 0.29 mM for acetyl-CoA (mutant enzyme, 30°C, pH not specified in the publication); 0.762 mM for acetyl-CoA (mutant enzyme, 30°C, pH not specified in the publication); 0.925 mM for acetyl-CoA (mutant enzyme, 30°C, pH not specified in the publication); 1.094 mM for acetyl-CoA (mutant enzyme, 30°C, pH not specified in the publication); 1.51 mM for acetyl-CoA (mutant enzyme, 30°C, pH not specified in the publication); 1.67 mM for 10-deacetylbaccatin III (mutant enzyme, 30°C, pH not specified in the publication); 2.28 mM for 10-deacetylbaccatin III (mutant enzyme, 30°C, pH not specified in the publication); 3.21 mM for 10-deacetylbaccatin III (mutant enzyme, 30°C, pH not specified in the publication)
kcat: 3.59 s-1 for 10-deacetylbaccatin III (mutant enzyme, 30°C, pH not specified in the publication); 5.28 s-1 for acetyl-CoA (mutant enzyme, 30°C, pH not specified in the publication); 12.73 s-1 for acetyl-CoA (mutant enzyme, 30°C, pH not specified in the publication); 14.69 s-1 for 10-deacetylbaccatin III (wild-type enzyme, 30°C, pH not specified in the publication); 16.12 s-1 for acetyl-CoA (wild-type enzyme, 30°C, pH not specified in the publication); 18.79 s-1 for acetyl-CoA (mutant enzyme, 30°C, pH not specified in the publication); 20.54 s-1 for acetyl-CoA (mutant enzyme, 30°C, pH not specified in the publication); 21.74 s-1 for 10-deacetylbaccatin III (mutant enzyme, 30°C, pH not specified in the publication); 26.65 s-1 for acetyl-CoA (mutant enzyme, 30°C, pH not specified in the publication); 27.03 s-1 for 10-deacetylbaccatin III (mutant enzyme, 30°C, pH not specified in the publication); 27.61 s-1 for 10-deacetylbaccatin III (mutant enzyme, 30°C, pH not specified in the publication); 33.12 s-1 for 10-deacetylbaccatin III (mutant enzyme, 30°C, pH not specified in the publication)
kcat/KM: 10 mM-1 s-1 for acetyl-CoA (mutant enzyme, 30°C, pH not specified in the publication); 10 mM-1 s-1 for 10-deacetylbaccatin III (mutant enzyme, 30°C, pH not specified in the publication); 20 mM-1 s-1 for acetyl-CoA (mutant enzyme, 30°C, pH not specified in the publication); 20 mM-1 s-1 for 10-deacetylbaccatin III (mutant enzyme, 30°C, pH not specified in the publication); 30 mM-1 s-1 for 10-deacetylbaccatin III (mutant enzyme, 30°C, pH not specified in the publication); 40 mM-1 s-1 for acetyl-CoA (mutant enzyme, 30°C, pH not specified in the publication); 70 mM-1 s-1 for 10-deacetylbaccatin III (mutant enzyme, 30°C, pH not specified in the publication); 120 mM-1 s-1 for 10-deacetylbaccatin III (mutant enzyme, 30°C, pH not specified in the publication); 200 mM-1 s-1 for 10-deacetylbaccatin III (wild-type enzyme, 30°C, pH not specified in the publication); 220 mM-1 s-1 for acetyl-CoA (wild-type enzyme, 30°C, pH not specified in the publication)
Variants: D166A (decrease of kcat/KM of 10-deacetylbaccatin III and acetyl CoA); D34E (decrease of kcat/KM of 10-deacetylbaccatin III and acetyl CoA); D372E (decrease of kcat/KM of 10-deacetylbaccatin III and acetyl CoA); G376A (decrease of kcat/KM of 10-deacetylbaccatin III and acetyl CoA); H162A (mutation results in complete loss of enzymatic activity, suggesting that the residue histidine at 162 is essential to DBAT activity); R363A (decrease of kcat/KM of 10-deacetylbaccatin III and acetyl CoA); S31A (decrease of kcat/KM of 10-deacetylbaccatin III and acetyl CoA)
Cloning: expression in Escherichia coli
Application: pharmacology (key enzyme in the biosynthesis of the anticancer drug paclitaxel, which catalyses the formation of baccatin III from 10-deacetylbaccatin III); pharmacology (paclitaxel is a type of broad-spectrum anticancer drug in short supply. The price of acetyl-CoA, which is the acetyl group donor for the enzymatic synthesis of the intermediate, baccatin III, is the bottleneck of the mass production of paclitaxel. The study reports that N-acetyl-D-glucosamineas an acetyl group donor can substantially reduce the cost of production); synthesis (key enzyme in the biosynthesis of the anticancer drug paclitaxel, which catalyses the formation of baccatin III from 10-deacetylbaccatin III); synthesis (paclitaxel is a type of broad-spectrum anticancer drug in short supply. The price of acetyl-CoA, which is the acetyl group donor for the enzymatic synthesis of the intermediate, baccatin III, is the bottleneck of the mass production of paclitaxel. The study reports that N-acetyl-D-glucosamineas an acetyl group donor can substantially reduce the cost of production)
Names used: DBAT; taxoid 10beta-O-acetyl transferase

Sah, B.; Subban, K.; Chelliah, J. Cloning and sequence analysis of 10-deacetylbaccatin III-10-O-acetyl transferase gene and WRKY1 transcription factor from taxol-producing endophytic fungus Lasiodiplodia theobromea (2017), FEMS Microbiol. Lett., 364, fnx253 .
Organisms: Lasiodiplodia theobromae
Protein: A0A0D4BT92
Names used: DBAT

Lin, S.L.; Wei, T.; Lin, J.F.; Guo, L.Q.; Wu, G.P.; Wei, J.B.; Huang, J.J.; Ouyang, P.L. Bio-production of baccatin III, an important precursor of paclitaxel by a cost-effective approach (2018), Mol. Biotechnol., 60, 492-505 .
Organisms: Taxus mairei
Protein: H9BIH8
Natural substrates and products: acetyl-CoA + 10-deacetylbaccatin III -> CoA + baccatin III (the enzyme is involved in taxol biosynthesis)
Substrates and products: acetyl-CoA + 10-deacetylbaccatin III -> CoA + baccatin III; vinyl acetate + 10-deacetylbaccatin III -> vinyl alcohol + baccatin III
KM: 0.046 mM for vinyl acetate (mutant enzyme I43S/D390R, pH 7.2, 37°C); 0.052 mM for acetyl-CoA (wild-type enzyme, pH 7.2, 37°C); 0.065 mM for vinyl acetate (mutant enzyme D390R, pH 7.2, 37°C); 0.065 mM for vinyl acetate (mutant enzyme I43T, pH 7.2, 37°C); 0.066 mM for vinyl acetate (mutant enzyme I43S, pH 7.2, 37°C); 0.128 mM for vinyl acetate (wild-type enzyme, pH 7.2, 37°C); 0.134 mM for vinyl acetate (mutant enzyme D390H, pH 7.2, 37°C)
kcat: 0.0101 s-1 for acetyl-CoA (wild-type enzyme, pH 7.2, 37°C); 0.0224 s-1 for vinyl acetate (wild-type enzyme, pH 7.2, 37°C); 0.0224 s-1 for vinyl acetate (mutant enzyme D390H, pH 7.2, 37°C); 0.0236 s-1 for vinyl acetate (mutant enzyme I43T, pH 7.2, 37°C); 0.0244 s-1 for vinyl acetate (mutant enzyme I43S, pH 7.2, 37°C); 0.0259 s-1 for vinyl acetate (mutant enzyme D390R, pH 7.2, 37°C); 0.0263 s-1 for vinyl acetate (mutant enzyme I43S/D390R, pH 7.2, 37°C)
kcat/KM: 0.168 mM-1 s-1 for vinyl acetate (mutant enzyme D390H, pH 7.2, 37°C); 0.174 mM-1 s-1 for vinyl acetate (wild-type enzyme, pH 7.2, 37°C); 0.193 mM-1 s-1 for acetyl-CoA (wild-type enzyme, pH 7.2, 37°C); 0.365 mM-1 s-1 for vinyl acetate (mutant enzyme I43T, pH 7.2, 37°C); 0.37 mM-1 s-1 for vinyl acetate (mutant enzyme I43S, pH 7.2, 37°C); 0.4 mM-1 s-1 for vinyl acetate (mutant enzyme D390R, pH 7.2, 37°C); 0.576 mM-1 s-1 for vinyl acetate (mutant enzyme I43S/D390R, pH 7.2, 37°C)
Function: metabolism (the enzyme is involved in taxol biosynthesis)
Variants: D390H (catalytic efficiency towards 10-deacetylbaccatin III and vinyl acetate is 96% of the wild-type value); D390R (catalytic efficiency towards 10-deacetylbaccatin III and vinyl acetate is improved by 2.3fold); I43S (catalytic efficiency towards 10-deacetylbaccatin III and vinyl acetate is improved by 2.1fold); I43S/D390R (catalytic efficiency towards 10-deacetylbaccatin III and vinyl acetate is improved by 3.3fold, compared to that of wild-type enzyme. Catalytic efficiency is 2.99fold higher than the catalytic efficiency of wild-type enzyme towards 10-deacetylbaccatin III and acetyl-CoA); I43T (catalytic efficiency towards 10-deacetylbaccatin III and vinyl acetate is improved by 2.1fold)
Subunits: x * 65000, SDS-PAGE
Molecular weight: 65000 Da (SDS-PAGE)
pH optimum: 6 (optimal pH for mutant enzymes I43S, and I43T and for wild-type enzyme); 6.5 (optimal pH for mutant enzymes D390H, D390R and I43S/D390R)
Cloning: expression in Escherichia coli
Names used: DBAT

You, L.F.; Wei, T.; Zheng, Q.W.; Jiang, B.H.; Lin, J.F.; Guo, L.Q. Optimization of baccatin III production by cross-linked enzyme aggregate of taxoid 10beta-O-acetyltransferase (2019), Mol. Biotechnol., 61, p498-505 .
Organisms: Taxus mairei
Protein: H9BIH8
Function: metabolism (key enzyme to produce baccatin III, a key precursor in paclitaxel synthesis)
Stability: the recombinant DBAT is immobilized by cross-linked enzyme aggregates. To further optimize the enzyme recovery, single-factor experiment and response surface methodology is applied. 60% ammonium sulfate as precipitant, 0.05% glutaraldehyde as fixing agent, pH 7.0, 2 h as cross-linking time, 30°C as cross-linking temperature are confirmed to be the optimum conditions. 62% for ammonium sulfate saturation, 0.15% for glutaraldehyde, and pH 6.75 are the optimum conditions with averagely 73.9% activity recovery in 3 replications
Names used: DBAT; taxoid 10beta-O-acetyltransferase

Li, B.J.; Wang, H.; Gong, T.; Chen, J.J.; Chen, T.J.; Yang, J.L.; Zhu, P. Improving 10-deacetylbaccatin III-10-beta-O-acetyltransferase catalytic fitness for Taxol production (2017), Nat. Commun., 8, 15544 .
Organisms: Taxus brevifolia, Taxus canadensis, Taxus cuspidata, Taxus wallichiana, Taxus x media
Protein: B5KRG4 [Taxus brevifolia]; B5KRF5 [Taxus canadensis]; DBAT (Q9M6E2) [Taxus cuspidata]; B5KRG1 [Taxus wallichiana]; Q6SQJ5 [Taxus x media]
Substrates and products: acetyl-CoA + 10-deacetylbaccatin III -> CoA + baccatin III [Taxus cuspidata, Taxus canadensis, Taxus x media, Taxus brevifolia, Taxus wallichiana]; acetyl-CoA + 10-deacetyltaxol -> CoA + paclitaxel [Taxus cuspidata]; acetyl-CoA + 10-deacetyltaxol -> CoA + taxol [Taxus canadensis, Taxus x media, Taxus brevifolia, Taxus wallichiana]
KM: 0.178 mM for 10-deacetyltaxol (mutant enzyme F301V, pH 5.5, 37.5°C) [Taxus cuspidata]; 0.368 mM for 10-deacetyltaxol (mutant enzyme G38R, pH 5.5, 37.5°C) [Taxus cuspidata]; 0.424 mM for 10-deacetyltaxol (mutant enzyme G38R/F301V, pH 5.5, 37.5°C) [Taxus cuspidata]; 0.546 mM for 10-deacetyltaxol (wild-type enzyme, pH 5.5, 37.5°) [Taxus cuspidata]
kcat: 0.000334 s-1 for 10-deacetyltaxol (wild-type enzyme, pH 5.5, 37.5°) [Taxus cuspidata]; 0.000396 s-1 for 10-deacetyltaxol (mutant enzyme F301V, pH 5.5, 37.5°C) [Taxus cuspidata]; 0.000815 s-1 for 10-deacetyltaxol (mutant enzyme G38R, pH 5.5, 37.5°C) [Taxus cuspidata]; 0.001499 s-1 for 10-deacetyltaxol (mutant enzyme G38R/F301V, pH 5.5, 37.5°C) [Taxus cuspidata]
kcat/KM: 0.000611 mM-1 s-1 for 10-deacetyltaxol (wild-type enzyme, pH 5.5, 37.5°C) [Taxus cuspidata]; 0.002218 mM-1 s-1 for 10-deacetyltaxol (mutant enzyme G38R, pH 5.5, 37.5°C) [Taxus cuspidata]; 0.00222 mM-1 s-1 for 10-deacetyltaxol (mutant enzyme F301V, pH 5.5, 37.5°C) [Taxus cuspidata]; 0.003539 mM-1 s-1 for 10-deacetyltaxol (mutant enzyme G38R/F301V, pH 5.5, 37.5°C) [Taxus cuspidata]
Variants: F160A (mutation negatively affects activity) [Taxus cuspidata]; F301A (activity against 10-deacetyltaxol is 1.6times more active than wild-type activity, activitys against 10-deacetylbaccatin III is degraded) [Taxus cuspidata]; F301V (mutant enzyme is 2.85times more active against 10-deacetyltaxol than the wild-type enzyme) [Taxus cuspidata]; F400A (mutation negatively affects activity) [Taxus cuspidata]; F44A (activity against 10-deacetyltaxol is nearly undetectable) [Taxus cuspidata]; G359A (mutation negatively affects activity) [Taxus cuspidata]; G361A (no activity against 10-deacetylbaccatin III or 10-deacetyltaxol) [Taxus cuspidata]; G38A (activity against 10-deacetyltaxol is 1.45times more active than wild-type activity, activitys against 10-deacetylbaccatin III is slightly decreased) [Taxus cuspidata]; G38R (mutant enzyme is 2.19times more active against 10-deacetyltaxol than the wild-type enzyme) [Taxus cuspidata]; G38R/F301V (mutant enzyme is 3.7times more active against 10-deacetyltaxol than the wild-type enzyme, activity against 10-deacetylbaccatin III is 69% as compared to wild-type enzyme) [Taxus cuspidata]; H162A (no activity against 10-deacetylbaccatin III or 10-deacetyltaxol) [Taxus cuspidata]; I164A (no activity against 10-deacetylbaccatin III or 10-deacetyltaxol) [Taxus cuspidata]; P37A (mutation negatively affects activity) [Taxus cuspidata]; R363A (no activity against 10-deacetylbaccatin III or 10-deacetyltaxol) [Taxus cuspidata]
pH optimum: 5.5 (substrates: 10-deacetylbaccatin III, 10-deacetyltaxol) [Taxus cuspidata]
Temperature optimum: 38 °C (substrate: 10-deacetyltaxol) [Taxus cuspidata]; 40 °C (substrate: 10-deacetylbaccatin III) [Taxus cuspidata]
Cloning: expression in Escherichia coli [Taxus cuspidata, Taxus canadensis, Taxus x media, Taxus brevifolia, Taxus wallichiana]
Application: synthesis (mutant enzyme G38R/F301V with a catalytic efficiency approximately six times higher than that of the wild-type is combined with a beta-xylosidase to obtain an in vitro one-pot conversion of 7-beta-xylosyl-10-deacetyltaxol to Taxol yielding 0.64 mg/mlx02taxol in 50 ml at 15 h. This approach represents a promising environmentally friendly alternative for Taxol production from an abundant analogue) [Taxus cuspidata]
Names used: 10-deacetylbaccatin III-10-beta-O-acetyltransferase [Taxus cuspidata, Taxus canadensis, Taxus x media, Taxus brevifolia, Taxus wallichiana]; DBAT [Taxus cuspidata, Taxus canadensis, Taxus x media, Taxus brevifolia, Taxus wallichiana]